RYR3
Organism: Homo sapiens
Identifier: Q15413
Protein name: Ryanodine receptor 3

Regulation collected from pathway and interaction resources:
1. Signalling regulators without a cited paper, each activates RYR3: PSEN1 [KEGG]
2. E2F4 (Transcription factor E2F4) regulates transcription of RYR3 [HTRIdb; PMID 17531812]
3. Binding partners, no direction known: FKBP1A [HINT, HPRD; PMID 11171121, 11598113]

Intercellular roles and location: intracellular, ion channel, peripheral, receptor, transmembrane, transporter